# sulfate adenylyltransferase subunit 2
KEGG ortholog K00957
Symbol: cysD
EC: 2.7.7.4

Reactions catalysed:
* ATP + Sulfate <=> Diphosphate + Adenylyl sulfate (R00529)
* ATP + Selenate <=> Diphosphate + Adenylyl selenate (R04929)

Pathways:
* Purine metabolism (map00230)
* Monobactam biosynthesis (map00261)
* Selenocompound metabolism (map00450)
* Sulfur metabolism (map00920)
* Metabolic pathways (map01100)
* Biosynthesis of secondary metabolites (map01110)
* Microbial metabolism in diverse environments (map01120)
* Sulfur cycle (map01320)

Modules:
* Assimilatory sulfate reduction, sulfate => H2S (M00176)

Functional classification:
* Enzymes > 2. Transferases > 2.7  Transferring phosphorus-containing groups > 2.7.7  Nucleotidyltransferases > 2.7.7.4  sulfate adenylyltransferase

Genes in model organisms:
* Escherichia coli K-12 MG1655: cysD
* Mycobacterium tuberculosis H37Rv: cysD
* Pseudomonas aeruginosa PAO1: cysD

Cross-references:
* COG: COG0175
* GO: 0004781

References:
* Leyh TS et al. The DNA sequence of the sulfate activation locus from Escherichia coli K-12. J Biol Chem 267:10405-10 (1992) PMID:1316900
